pteryxin
Mus musculus, Comparative Toxicogenomics Database, MeSH C019546

Effects on cell and tissue processes:
- pteryxin promotes the reaction [INS protein results in increased establishment of protein localization to plasma membrane], in 3T3-L1 Cells (PMID 30591588)
- pteryxin promotes the reaction [[INS protein results in increased establishment of protein localization to plasma membrane] which affects the localization of SLC2A4 protein], in 3T3-L1 Cells (PMID 30591588)
